RHEA:32871: a 2-acylglycerol + H2O = a carboxylate + glycerol + H(+)

Left side:
- a 2-acylglycerol [2-monoglyceride]: CHEBI:17389; formula C4H7O4R, charge 0; SMILES [1*]C(=O)OC(CO)CO
- H2O [water]: CHEBI:15377; formula H2O, charge 0; SMILES O
Right side:
- a carboxylate [carboxylic acid anion]: CHEBI:29067; formula CO2R, charge -1; SMILES [1*]C(=O)[O-]
- glycerol: CHEBI:17754; formula C3H8O3, charge 0; SMILES OCC(O)CO
- H(+) [hydron]: CHEBI:15378; formula H, charge 1; SMILES [H+]
Reaction SMILES (left to right): [1*]C(=O)OC(CO)CO.[H]O[H]>>[1*]C(=O)[O-].OCC(O)CO.[H+]
Status: approved, chemically balanced.

Literature: PMID:20554061
